alpha-selinene synthase
Rhea reaction RHEA:29483

Enzyme classification: EC 4.2.3.198, alpha-selinene synthase; EC 4.2.3.66, beta-selinene cyclase
Equation: (2E,6E)-farnesyl diphosphate = (+)-beta-selinene + diphosphate
Left side:
- (2E,6E)-farnesyl diphosphate [2-trans,6-trans-farnesyl diphosphate(3−)]: CHEBI:175763; formula C15H25O7P2, charge -3; SMILES CC(C)=CCC/C(C)=C/CC/C(C)=C/COP(=O)([O-])OP(=O)([O-])[O-]
Right side:
- (+)-beta-selinene [(+)-β-selinene]: CHEBI:10443; formula C15H24, charge 0; SMILES C=C(C)[C@@H]1CC[C@@]2(C)CCCC(=C)[C@@H]2C1
- diphosphate [diphosphate(3−)]: CHEBI:33019; formula HO7P2, charge -3; SMILES O=P([O-])([O-])OP(=O)([O-])O
Reaction SMILES (left to right): CC(C)=CCC/C(C)=C/CC/C(C)=C/COP(=O)([O-])OP(=O)([O-])[O-]>>[H][C@@]1(C(=C)C)CC[C@@]2(C)CCCC(=C)[C@]2([H])C1.O=P([O-])([O-])OP(=O)([O-])O
Status: approved, chemically balanced.
Cross-references: MetaCyc RXN-10685; KEGG R08546
Comment: Published in: Belingher, L., Cartayrade, A., Pauly, G. and Gleizes, M. Partial purification and properties of the sesquiterpene beta-selinene cyclase from Citrofortunella mitis. Plant Sci., 84, (1992) 129-136.

Enzymes curated in Swiss-Prot (2 proteins, 2 organisms):
- Ocimum basilicum (Sweet basil): SES, Selinene synthase (Q5SBP7; experimental; PMID:15516500)
- Zea mays (Maize): TPS21, Beta-selinene synthase (A0A291LSD6; physiological direction left-to-right; experimental; PMID:28931629)

Literature: PMID:15516500
